Ppp2r3c (MGI:MGI:1930009)
Organism: Mus musculus
Type: Gene Ontology causal activity model

Annotated activities:
- Ppp2r3c acts causally upstream of or within regulation of antimicrobial humoral response [PMID 16129705]
- Ppp2r3c acts causally upstream of or within B cell homeostasis [PMID 16129705]
- Ppp2r3c acts causally upstream of or within regulation of B cell activation [PMID 16129705]
- Ppp2r3c acts causally upstream of or within spleen development [PMID 16129705]
- Ppp2r3c acts causally upstream of or within positive regulation of B cell differentiation [PMID 16129705]
- Ppp2r3c acts causally upstream of or within activation of protein kinase activity [PMID 16129705]
- Ppp2r3c acts causally upstream of or within T cell homeostasis [PMID 16129705]
- Ppp2r3c acts causally upstream of or within regulation of mitochondrial depolarization [PMID 16129705]
- Ppp2r3c has protein binding; input Ppp2r1a [PMID 18715506]